Pathway figure: Checkpoint schematic pathway
Paper: Innovations in immunotherapy for autoimmune diseases: recent breakthroughs and future directions. May A. Alsayb, et al. Front Immunol. 2025;16(NA). PMC12485509, F2
Candidate Homo sapiens genes, from OCR of the figure and alias matching: CD4, APC, LAG3, LCK, ZAP70, HMGB1, CEACAM1, CD226, TIGIT

Caption: Checkpoint schematic pathway. Mechanisms of LAG-3, Tim-3, TIGIT, and VISTA inhibitory pathways in T cells: (A) Upon ligand binding, LAG-3 inhibits early steps of the TCR pathway in a manner dependent on LAG-3’s cytoplasmic domain. The KIEELE motif is responsible for regulating downstream inhibitory signaling, while EP motifs interfere with T cell activation by blocking CD3/Lck interactions. (B) TIM-3 binds to Gal-9 and induces phosphorylation at Tyr256 and Tyr263, releasing Bat3, which regulates Lck tyrosine kinases, thereby inhibiting TCR signaling. (C) In T cells, TIGIT exhibits a variety of inhibitory mechanisms. 1) TIGIT directly lowers TCR expression and TCR signaling by binding to CD155 and delivering intracellular inhibitory signals. 2) TIGIT can outcompete CD226 in CD155 binding because it binds to CD155 with a significantly higher affinity than its co-stimulatory counterpart CD226; 3) TIGIT interferes with CD226 homodimerization to prevent CD226-mediated T cell activation. 4) TIGIT inhibits T cells indirectly by binding to CD155 on APCs, thereby increasing IL-10 production and decreasing IL-12 production. (D) VISTA can function as a receptor that preserves a tolerant or quiescent phenotype and as a ligand expressed by tumor cells that inhibits T-cell receptor-mediated activation by signaling through a putative receptor on T cells. VISTA can bind to PSGL-1 in acidic environments and to VSIG-3 in physiological environments, inhibiting T cell function and proliferation. This figure is adapted from (62, 63). Created in BioRender. Alsayb, M. (2025) https://BioRender.com/r2iqbmx
